# daridorexant
Type: synthetic organic, approved drug

Targets:
- OX1 receptor [HCRTR1] (antagonist; pKi 8.8; human; PMID 31860301)
- OX1 receptor (antagonist; pKB 9.5; dog; PMID 34415378)
- OX1 receptor [Hcrtr1] (antagonist; pKB 9.0; rat; PMID 34415378)
- OX1 receptor [HCRTR1] (antagonist; pKB 8.8-9.3; human; PMID 28663311)
- OX2 receptor (antagonist; pKB 9.2; dog; PMID 34415378)
- OX2 receptor [HCRTR2] (antagonist; pKB 8.9-9.1; human; PMID 31860301, 28663311)
- OX2 receptor [Hcrtr2] (antagonist; pKB 8.8; rat; PMID 28663311)